SLC35A3 (Homo sapiens): relations recorded in HumanCyc
The pairs below are inferred automatically from reactions and complexes. Any citations are for those, not for the pair itself.

SLC35A3 catalyses a step that precedes the step catalysed by ALG13; B3GNT2 [PMID 9417100, 9892646, 10393322, 11042166, 11283017, 11821425 and 7 more]; B3GNT5 [PMID 9417100, 10393322, 11042166, 11283017, 11821425, 15082721 and 6 more]; DPAGT1; GALE [PMID 1730575, 3093474, 10393322, 11117433, 15082721, 15175331 and 2 more]; GCNT2 [PMID 8449405, 11739194]; GCNT3 [PMID 1329093, 9915862, 9988682, 10393322, 10753916, 15082721 and 2 more]; GNE; HAS1; HAS2; HAS3; OGT [PMID 2137449]; PIGA; PIGC; PIGH; PIGP; PIGQ; PIGY.
SLC35A3 controls transport of the chemical UDP-N-acetyl-alpha-D-glucosamine(2-) [PMID 10393322, 15082721, 15607426].